alpha-hydroxymetoprolol
Homo sapiens, Comparative Toxicogenomics Database, MeSH C029504

Effects on cell and tissue processes:
- [Rifampin results in increased xenobiotic catabolic process] which results in increased chemical synthesis of alpha-hydroxymetoprolol, in Hepatocytes, Cell Line, Tumor (PMID 27917125)
- [Rifampin results in increased xenobiotic catabolic process] which results in increased chemical synthesis of alpha-hydroxymetoprolol, in Hepatocytes, Cells, Cultured (PMID 27917125)
